Reaction: AMP + Cytochrome c3+ + Selenite <-> Adenosine-5'-phosphoselenate + Cytochrome c2+ (SABIO-RK)
KEGG Reaction: R04927